Bifurcation analysis of the regulatory modules of the mammalian G1/S transition (CellML model, repository Biosimulant/models)

Publication: PMID 15231543

This model has been built with the differential expressions in Swat's 2004 paper for the G1/S transition of the mammalian cell cycle under the influence of growth factors. The paramters (pRB,E2F1,AP_1,CycE/CycD) in this model are core proteins responsible for progression from the G1 phase to the S-phase of the cell cycle. Other parameters are chosen to reflect the experimentally known features. The values used for this particular model were taken from Figure 3 and 4 on page 1509 and reproduces the corresponding curves. This file is known to run in OpenCell and COR.
Mathematical models of the cell cycle can contribute to an understanding of its basic mechanisms. Modern simulation tools make the analysis of key components and their interactions very effective. This paper focuses on the role of small modules and feedbacks in the gene-protein network governing the G1/S transition in mammalian cells. Mutations in this network may lead to uncontrolled cell proliferation. Bifurcation analysis helps to identify the key components of this extremely complex interaction network.
Bifurcation analysis of the regulatory modules of the mammalian G1/S transition, Swat M, Kel A, Herzel H, 2004, bioinformatics , 20, 1506-1511 PubMed ID: 15231543

Component Core_Module
  values: pRB = 0.1 substance, E2F1 = 0.1 substance, k_1 = 1 per min, Km_1 = 0.5, J_11 = 0.5, J_61 = 5, k_16 = 0.4 per min, k_61 = 0.3 per min, theta_pRB = 0.005 per min, theta_E2F1 = 0.1 per min, k_p = 0.05 per min, k_2 = 1.6 per min, a = 0.04, Km_2 = 4, J_12 = 5, J_62 = 8
  d(pRB)/dtime = k_1 * E2F1 / (Km_1 + E2F1) * J_11 / (J_11 + pRB) * J_61 / (J_61 + pRB_p) - k_16 * pRB * CycD_a + k_61 * pRB_p - theta_pRB * pRB
  d(E2F1)/dtime = k_p + k_2 * (a^2 + E2F1^2) / (Km_2^2 + E2F1^2) * J_12 / (J_12 + pRB) * J_62 / (J_62 + pRB_p) - theta_E2F1 * E2F1
Component first_extension
  values: pRB_p = 0.1 substance, CycD_a = 0.1 substance, AP_1 = 0.1 substance, CycD_i = 0.1 substance, Fm = 0.0057 per min, k_3 = 0.05 per min, k_23 = 0.3 per min, J_13 = 0.002, J_63 = 2, k_43 = 0.01 per min, k_34 = 0.04 per min, Km_4 = 0.3, theta_CycD_i = 0.023 per min, theta_CycD_a = 0.03 per min, theta_AP_1 = 0.01 per min, k_25 = 0.9 per min, J_15 = 0.001, J_65 = 6, k_67 = 0.7 per min, k_76 = 0.1 per min, theta_pRB_p = 0.06 per min
  d(CycD_i)/dtime = k_3 * AP_1 + k_23 * E2F1 * J_13 / (J_13 + pRB) * J_63 / (J_63 + pRB_p) + k_43 * CycD_a - k_34 * CycD_i * CycD_a / (Km_4 + CycD_a) - theta_CycD_i * CycD_i
  d(CycD_a)/dtime = k_34 * CycD_i * CycD_a / (Km_4 + CycD_a) - k_43 * CycD_a - theta_CycD_a * CycD_a
  d(AP_1)/dtime = Fm + k_25 * E2F1 * J_15 / (J_15 + pRB) * J_65 / (J_65 + pRB_p) - theta_AP_1 * AP_1
  d(pRB_p)/dtime = k_16 * pRB * CycD_a - k_61 * pRB_p - k_67 * pRB_p * CycE_a + k_76 * pRB_pp - theta_pRB_p * pRB_p
Component Second_extension
  values: CycE_a = 0.1 substance, pRB_pp = 0.1 substance, CycE_i = 0.1 substance, theta_pRB_pp = 0.04 per min, k_28 = 0.06 per min, J_18 = 0.6, J_68 = 7, k_98 = 0.01 per min, k_89 = 0.07 per min, Km_9 = 0.005, theta_CycE_i = 0.06 per min, theta_CycE_a = 0.05 per min
  d(pRB_pp)/dtime = k_67 * pRB_p * CycE_a - k_76 * pRB_pp - theta_pRB_pp * pRB_pp
  d(CycE_i)/dtime = k_28 * E2F1 * J_18 / (J_18 + pRB) * J_68 / (J_68 + pRB_p) + k_98 * CycE_a - k_89 * CycE_i * CycE_a / (Km_9 + CycE_a) - theta_CycE_i * CycE_i
  d(CycE_a)/dtime = k_89 * CycE_i * CycE_a / (Km_9 + CycE_a) - k_98 * CycE_a - theta_CycE_a * CycE_a